A lipid-related gene of Homo sapiens (LIPID MAPS Proteome Database).

EC Number: 3.1.3.75
Biophysicochemical Properties: Kinetic parameters: KM=3 uM for PEA ; KM=11.4 uM for PCho ; pH dependence: Optimum pH is 6.7. ;
Catalytic Activity: O-phosphoethanolamine + H(2)O = ethanolamine + phosphate.
Catalytic Activity: Phosphocholine + H(2)O = choline + phosphate.
Cofactor: Name=Mg(2+); Xref=ChEBI
Function: Phosphatase that has a high activity toward phosphoethanolamine (PEA) and phosphocholine (PCho). Involved in the generation of inorganic phosphate for bone mineralization.
Similarity: Belongs to the HAD-like hydrolase superfamily. PHOSPHO family.
Tissue Specificity: Expressed at sites of mineralization in bone and cartilage. Highly expressed in osteoblast cell line SaOS-2 which produces a mineralized matrix, but not in MG-63 cell line, which do not mineralize.
KEGG pathways: Glycerophospholipid metabolism
Reactome pathways: Glycerophospholipid biosynthesis; Synthesis of PC; Synthesis of PE
GO function: metal ion binding (IEA); phosphocholine phosphatase activity (EXP); phosphoethanolamine phosphatase activity (EXP); pyrophosphatase activity (IDA)
GO process: bone mineralization involved in bone maturation (IEA); dephosphorylation (EXP); endochondral ossification (IEA); glycerophospholipid biosynthetic process (TAS); phosphatidylcholine biosynthetic process (TAS); phosphatidylethanolamine biosynthetic process (TAS); phospholipid metabolic process (TAS); regulation of bone mineralization (IEA); small molecule metabolic process (TAS)
GO component: cytosol (TAS)
Domains: HAD-like domain; HAD-superfamily hydrolase, subfamily IB, PSPase-like; Phosphatase PHOSPHO-type; Pyridoxal phosphate phosphatase-related

Together, these records describe PHOSPHO1, phosphatase, orphan 1 (Homo sapiens).